Glycerophospholipid metabolism in Synechococcus sp. (strain JA-3-3Ab) (Cyanobacteria bacterium Yellowstone A-Prime)

Class: Membrane lipid metabolism

Member: Glycerol-3-phosphate dehydrogenase [NAD(P)+], gene gpsA (CYA_0480), UniProt Q2JX02, EC 1.1.1.94
  dihydroxyacetone phosphate + NADH + H(+) => sn-glycerol 3-phosphate + NAD(+) [RHEA:11092]
  dihydroxyacetone phosphate + NADPH + H(+) => sn-glycerol 3-phosphate + NADP(+) [RHEA:11096]
  Location: Cytoplasm
  Evidence for the pathway: by sequence model
